Organism: Homo sapiens

Regulation collected from pathway and interaction resources:
CDK5 (Cyclin-dependent kinase 5) activates [this gene product] [REACH, RLIMS-P, Sparser, Wang, dbPTM; PMID 15128856, 20543890]
Signalling regulators without a cited paper, each activates [this gene product]: CDH1, CRK [KEGG]
FOXP3 (Forkhead box protein P3) regulates transcription of [this gene product] [HTRIdb; PMID 20554955]
Phosphorylation at Ser737 by CDK5 [REACH, RLIMS-P, Sparser, dbPTM; PMID 15128856, 20543890]

Intercellular roles and location: intracellular, plasma membrane

Target: RASGRF2
Identifier: O14827
Protein name: Ras-specific guanine nucleotide-releasing factor 2